# small nucleolar RNA SNORD73
KEGG ortholog K27208
Symbol: SNORD73, U73

## Genes in model organisms
  Homo sapiens (human): SNORD73B, SNORD73A
  Mus musculus (house mouse): Snord73a, Snord73b
  Rattus norvegicus (rat): Snord73a, Snord73b
